# SEC14 family
Organism: Homo sapiens
Source: HGNC, mainclass

Members (6):
1. SEC14L1, SEC14L2, SEC14L3, SEC14L4, SEC14L5, SEC14L6